Pathway: taxol biosynthesis
Organism: Taxus cuspidata (Japanese yew)

Class: Alkaloid biosynthesis

Member: Baccatin III:3-amino-3-phenylpropanoyltransferase, gene BAPT, UniProt Q8H2B5, EC 2.3.1.320
  baccatin III + (3R)-3-amino-3-phenylpropanoyl-CoA => 3'-N-debenzoyl-2'-deoxytaxol + CoA [RHEA:42488] PMID:12232048
  Evidence for the pathway: experimental (PMID:12232048)
Member: Taxane 13-alpha-hydroxylase, gene T13aOH, UniProt Q8W4T9, EC 1.14.14.106
  taxa-4(20),11-dien-5alpha-ol + reduced [NADPH--hemoprotein reductase] + O2 => taxa-4(20),11-dien-5alpha,13alpha-diol + oxidized [NADPH--hemoprotein reductase] + H2O + H(+) [RHEA:18949] PMID:11707604
  Cofactors: heme
  Location: Endoplasmic reticulum membrane; Single-pass type II membrane protein
  Evidence for the pathway: experimental (PMID:11707604, PMID:38129385)
Member: Taxoid 14-beta-hydroxylase, gene T14bH, UniProt Q84KI1, EC 1.14.13.146
  10beta-hydroxytaxa-4(20),11-dien-5alpha-yl acetate + NADPH + O2 + H(+) => 10beta,14beta-dihydroxytaxa-4(20),11-dien-5alpha-yl acetate + NADP(+) + H2O [RHEA:31971] PMID:12729625
  Cofactors: heme
  Location: Microsome membrane; Single-pass type II membrane protein
  Function: Monooxygenase involved in the biosynthesis of the natural product tetracyclic diterpenoid paclitaxel (taxol), a chemotherapy medication used against several types of solid cancers (PubMed:12729625). Catalyzes the conversion of 5alpha-acetoxy-10beta-ol to 5alpha-acetoxy-10beta,14beta-dihydroxy taxadiene (PubMed:12729625). Also acts on taxa-4(20),11-dien-5alpha-yl acetate (PubMed:12729625).
  Evidence for the pathway: experimental (PMID:12729625)
Member: Taxane 7-beta-hydroxylase, gene T7BOH, UniProt Q6JTJ0, EC 1.14.14.182
  taxusin + reduced [NADPH--hemoprotein reductase] + O2 => 7beta-hydroxytaxusin + oxidized [NADPH--hemoprotein reductase] + H2O + H(+) [RHEA:31975] PMID:15157877
  2alpha-hydroxytaxusin + reduced [NADPH--hemoprotein reductase] + O2 => 2alpha,7beta-dihydroxytaxusin + oxidized [NADPH--hemoprotein reductase] + H2O + H(+) [RHEA:71403] PMID:15157877
  7beta-hydroxytaxusin + reduced [NADPH--hemoprotein reductase] + O2 => 2alpha,7beta-dihydroxytaxusin + oxidized [NADPH--hemoprotein reductase] + H2O + H(+) [RHEA:71407] PMID:15157877
  Cofactors: heme
  Location: Microsome membrane; Single-pass type II membrane protein. Endoplasmic reticulum membrane; Single-pass type II membrane protein
  Evidence for the pathway: curator inference

Sub-pathway: taxa-4(20),11-dien-5alpha-ol from geranylgeranyl diphosphate
Step 2 of 2: Taxadiene 5-alpha-hydroxylase, gene T5aOH, UniProt Q6WG30, EC 1.14.14.176
  taxa-4(5),11(12)-diene + reduced [NADPH--hemoprotein reductase] + O2 => taxa-4(20),11-dien-5alpha-ol + oxidized [NADPH--hemoprotein reductase] + H2O + H(+) [RHEA:14049] PMID:15123267
  Cofactors: heme
  Location: Endoplasmic reticulum membrane; Single-pass type II membrane protein
  Evidence for the pathway: experimental (PMID:15123267, PMID:18167342, PMID:38129385)

Sub-pathway: 10-deacetyl-2-debenzoylbaccatin III from taxa-4(20),11-dien-5alpha-ol
Step 1 of 3: Taxadien-5-alpha-ol O-acetyltransferase, gene TAT, UniProt Q9M6F0, EC 2.3.1.162
  taxa-4(20),11-dien-5alpha-ol + acetyl-CoA => taxa-4(20),11-dien-5alpha-yl acetate + CoA [RHEA:22028] PMID:10666320
  Location: Endoplasmic reticulum
  Function: Acyltransferase involved in the biosynthesis of the natural product tetracyclic diterpenoid paclitaxel (taxol), a chemotherapy medication used against several types of solid cancers (PubMed:10666320). Catalyzes the conversion of taxadiene-5alpha-ol to taxadiene-5alpha-yl acetate (PubMed:10666320).
  Evidence for the pathway: experimental (PMID:10666320)
Step 2 of 3: Taxane 10-beta-hydroxylase, gene T10bH, UniProt Q9AXM6, EC 1.14.14.105
  taxa-4(20),11-dien-5alpha-yl acetate + reduced [NADPH--hemoprotein reductase] + O2 => 10beta-hydroxytaxa-4(20),11-dien-5alpha-yl acetate + oxidized [NADPH--hemoprotein reductase] + H2O + H(+) [RHEA:15241] PMID:11171980
  Cofactors: heme
  Location: Membrane; Single-pass type II membrane protein
  Evidence for the pathway: experimental (PMID:11171980)

Sub-pathway: baccatin III from 10-deacetyl-2-debenzoylbaccatin III
Step 1 of 2: 2-alpha-hydroxytaxane 2-O-benzoyltransferase, gene TBT, UniProt Q9FPW3, EC 2.3.1.166
  10-deacetyl-2-debenzoylbaccatin III + benzoyl-CoA => 10-deacetylbaccatin III + CoA [RHEA:18741] PMID:11095755
  Function: Acyltransferase involved in the biosynthesis of the natural product tetracyclic diterpenoid paclitaxel (taxol), a chemotherapy medication used against several types of solid cancers (PubMed:11095755). Catalyzes the conversion of 2-debenzoyl-7,13-diacetylbaccatin III, a semisynthetic substrate, to 7,13-diacetylbaccatin III (PubMed:11095755).
  Evidence for the pathway: experimental (PMID:11095755)
Step 2 of 2: 10-deacetylbaccatin III 10-O-acetyltransferase, gene DBAT, UniProt Q9M6E2, EC 2.3.1.167
  10-deacetylbaccatin III + acetyl-CoA => baccatin III + CoA [RHEA:20137] PMID:10639122
  Function: Acyltransferase involved in the biosynthesis of the natural product tetracyclic diterpenoid paclitaxel (taxol), a chemotherapy medication used against several types of solid cancers (PubMed:10639122). Exhibits a regiospecificity toward the 10-hydroxyl group of the taxane ring in its substrate 10-deacetylbaccatin III to catalyzes its conversion to baccatin III (PubMed:10639122). Supports also the conversion of 10-deacetyl-N-debenzoyl-2'-deoxy-taxol, 10-deacetyl-N-debenzoyl-taxol and 10-deacetyl-taxol to N-debenzoyl-2'-deoxy-taxol, N-debenzoyl-taxol and taxol, respectively (By similarity).
  Evidence for the pathway: experimental (PMID:10639122)
